Organism: Homo sapiens
Assembly: Heterotetramer

Components:
- IGHG3 (Immunoglobulin heavy constant gamma 3, UniProt P01860), 2 copies
- IGLC3 (Immunoglobulin lambda constant 3, UniProt P0DOY3), 2 copies

Reactome: R-HSA-182629
Evidence: biological system reconstruction evidence based on inference from background scientific knowledge used in manual assertion (ECO:0005547)
References: PMID 20176268

Complex: IgG3 - Ig lambda 3 immunoglobulin complex, constant regions
Complex Portal accession: CPX-6946
Also called: IgG antibody complex

Membrane-bound or secreted glycoprotein produced by B lymphocytes. In the recognition phase of humoral immunity, the membrane-bound immunoglobulins serve as receptors which, upon binding of a specific antigen, trigger the clonal expansion and differentiation of B lymphocytes into immunoglobulin-secreting plasma cells. Secreted immunoglobulins (also known as antibodies) mediate the effector phase of humoral immunity, which results in the elimination of bound antigens. IgG occurs predominantly in secreted form and is responsible for longlasting humoral immunity.

Properties: Immunoglobulins consist of two heavy (H) and two light (L) chain subunits. All subunits both contain extracellular constant and variable domains; the variable domains are omitted from this entry as they are unique to each B cell. The antigen binding site is formed by three regions of sequence variability (the complementarity determining regions, or CDRs) of one heavy chain pairing with the three CDRs of its associated light chain. The variable domains are assembled by a process called V-(D)-J rearrangement and can then be subjected to somatic hypermutations which, after exposure to antigen and selection, allow affinity maturation for a particular antigen. Thus, each immunoglobulin has two antigen binding sites with remarkable affinity for a specific antigen.

Gene Ontology: plasma membrane (GO:0005886); adaptive immune response (GO:0002250); antigen binding (GO:0003823); immunoglobulin receptor binding (GO:0034987); IgG immunoglobulin complex (GO:0071735); B cell receptor signaling pathway (GO:0050853); extracellular space (GO:0005615)